Glucose Transporter Defect (SGLT2)
Source: PathBank, through Pathway Commons. Organism: Homo sapiens.
Genes (36): ATP1A1, ATP1A2, ATP1A3, ATP1A4, ATP1B1, ATP1B2, ATP1B3, CLCNKA, CLIC2, FXYD2, HCN4, SCN5A, SCNN1A, SCNN1B, SCNN1D, SCNN1G, SLC12A1, SLC12A3, SLC12A6, SLC14A2, SLC1A1, SLC22A2, SLC22A6, SLC38A4, SLC3A1, SLC3A2, SLC4A1, SLC6A20, SLC7A5, SLC7A6, SLC7A7, SLC7A8, SLC7A9, SNTA1, SNTB1, SNTB2
Small molecules (11): L-alpha-amino acid; L-cysteine; amino acid; chloride; hydrogencarbonate; organic anion; organic cation; potassium(1+); proline; sodium(1+); urea
Pathway Commons derived these pairs by rule from the database's reactions. Any PMIDs belong to those reactions, and may not test the pair.

Network:
Each of ATP1A1, ATP1A2, ATP1A3, ATP1A4, ATP1B1, ATP1B2, ATP1B3 catalyses a step that precedes the step catalysed by SCN5A, SCNN1A, SCNN1B, SCNN1D, SCNN1G [PMID 1309946, 1325650, 2430951, 2477373, 2559024, 2838329 and 51 more]; SLC12A1 [PMID 2430951, 2477373, 2559024, 2838329, 7629105, 8640224 and 17 more]; SLC12A3 [PMID 2430951, 2477373, 2559024, 2838329, 8528245, 8670281 and 16 more]; SLC12A6 [PMID 2430951, 2477373, 2559024, 2838329, 8663127, 8798450 and 20 more]; SLC1A1 [PMID 2430951, 2477373, 2559024, 2838329, 7521911, 7791878 and 22 more]; SLC38A4 [PMID 1348489, 1376926, 7534987, 8833915, 8954799, 9159180 and 12 more]; SLC3A2 [PMID 1348489, 1376926, 2430951, 2477373, 2559024, 2838329 and 31 more]; SLC6A20 [PMID 2430951, 2477373, 2559024, 2838329, 8798450, 8833915 and 16 more]; SLC7A6 [PMID 2430951, 2477373, 2559024, 2838329, 8798450, 8833915 and 16 more]; SLC7A7 [PMID 2430951, 2477373, 2559024, 2838329, 8798450, 8833915 and 19 more]; SNTA1, SNTB1, SNTB2.
CLCNKA catalyses a step that precedes the step catalysed by SLC12A1 [PMID 1315307, 1321750, 1379744, 1664410, 1849271, 2155780 and 51 more]; SLC12A3 [PMID 1315307, 1321750, 1379744, 1664410, 1849271, 2155780 and 51 more]; SLC6A20.
CLIC2 catalyses a step that precedes the step catalysed by SLC12A1, SLC12A3, SLC6A20.
FXYD2 catalyses a step that precedes the step catalysed by SCN5A, SCNN1A, SCNN1B, SCNN1D, SCNN1G [PMID 1309946, 1325650, 2430951, 2477373, 2559024, 2838329 and 51 more]; SLC12A1 [PMID 2430951, 2477373, 2559024, 2838329, 7629105, 8640224 and 11 more]; SLC12A3 [PMID 2430951, 2477373, 2559024, 2838329, 8528245, 8798450 and 11 more]; SLC12A6 [PMID 2430951, 2477373, 2559024, 2838329, 8663127, 8798450 and 13 more]; SLC1A1 [PMID 2430951, 2477373, 2559024, 2838329, 7521911, 7791878 and 18 more]; SLC38A4, SNTA1, SNTB1, SNTB2; SLC3A2, SLC7A7 [PMID 2430951, 2477373, 2559024, 2838329, 8798450, 8918259 and 13 more]; SLC6A20 [PMID 2430951, 2477373, 2559024, 2838329, 8798450, 8918259 and 9 more]; SLC7A6 [PMID 2430951, 2477373, 2559024, 2838329, 8798450, 8918259 and 9 more].
HCN4 catalyses a step that precedes the step catalysed by SCN5A, SCNN1A, SCNN1B, SCNN1D, SCNN1G, SLC12A3, SLC12A6, SLC1A1, SLC38A4, SLC3A2, SLC6A20, SLC7A6, SLC7A7, SNTA1, SNTB1, SNTB2; SLC12A1 [PMID 7629105, 8640224, 9023774, 9230439, 9355073, 9452476 and 55 more].
Each of SCN5A, SCNN1A, SCNN1B, SCNN1D, SCNN1G catalyses a step that precedes the step catalysed by ATP1A1, ATP1A2, ATP1A3, ATP1A4, ATP1B1, ATP1B2, ATP1B3, FXYD2 [PMID 1309946, 1325650, 2430951, 2477373, 2559024, 2838329 and 51 more]; HCN4.
SLC12A1 catalyses a step that precedes the step catalysed by ATP1A1, ATP1A2, ATP1A3, ATP1A4, ATP1B1, ATP1B2, ATP1B3 [PMID 2430951, 2477373, 2559024, 2838329, 7629105, 8640224 and 15 more]; CLCNKA [PMID 1315307, 1321750, 1379744, 1664410, 1849271, 2155780 and 49 more]; CLIC2; FXYD2 [PMID 2430951, 2477373, 2559024, 2838329, 7629105, 8640224 and 9 more]; HCN4 [PMID 7629105, 8640224, 9023774, 9230439, 9452476, 9831708 and 53 more]; SLC12A6 [PMID 7629105, 8640224, 8663127, 10187864, 10347194, 10600773 and 7 more].
SLC12A3 catalyses a step that precedes the step catalysed by ATP1A1, ATP1A2, ATP1A3, ATP1A4, ATP1B1, ATP1B2, ATP1B3 [PMID 2430951, 2477373, 2559024, 2838329, 8528245, 8670281 and 14 more]; CLCNKA [PMID 1315307, 1321750, 1379744, 1664410, 1849271, 2155780 and 49 more]; CLIC2, HCN4; FXYD2 [PMID 2430951, 2477373, 2559024, 2838329, 8528245, 8798450 and 9 more]; SLC12A6 [PMID 8528245, 8663127, 8670281, 8812482, 10187864, 10347194 and 7 more].
SLC12A6 catalyses a step that precedes the step catalysed by ATP1A1, ATP1A2, ATP1A3, ATP1A4, ATP1B1, ATP1B2, ATP1B3 [PMID 2430951, 2477373, 2559024, 2838329, 8663127, 8798450 and 19 more]; FXYD2 [PMID 2430951, 2477373, 2559024, 2838329, 8663127, 8798450 and 12 more]; HCN4; SLC12A1 [PMID 7629105, 8640224, 8663127, 9355073, 9585600, 10187864 and 8 more]; SLC12A3 [PMID 8528245, 8663127, 8670281, 8812482, 10187864, 10347194 and 8 more]; SLC6A20 [PMID 8663127, 10187864, 10347194, 10600773, 12657561, 12739168 and 6 more].
SLC1A1 catalyses a step that precedes the step catalysed by ATP1A1, ATP1A2, ATP1A3, ATP1A4, ATP1B1, ATP1B2, ATP1B3 [PMID 2430951, 2477373, 2559024, 2838329, 7521911, 7791878 and 19 more]; FXYD2 [PMID 2430951, 2477373, 2559024, 2838329, 7521911, 7791878 and 15 more]; HCN4.
SLC38A4 catalyses a step that precedes the step catalysed by ATP1A1, ATP1A2, ATP1A3, ATP1A4, ATP1B1, ATP1B2, ATP1B3 [PMID 1348489, 1376926, 7534987, 8833915, 8954799, 9159180 and 12 more]; FXYD2, HCN4.
SLC3A2 catalyses a step that precedes the step catalysed by ATP1A1, ATP1A2, ATP1A3, ATP1A4, ATP1B1, ATP1B2, ATP1B3 [PMID 1348489, 1376926, 2430951, 2477373, 2559024, 2838329 and 27 more]; FXYD2 [PMID 2430951, 2477373, 2559024, 2838329, 8798450, 8918259 and 9 more]; HCN4.
SLC6A20 catalyses a step that precedes the step catalysed by ATP1A1, ATP1A2, ATP1A3, ATP1A4, ATP1B1, ATP1B2, ATP1B3 [PMID 2430951, 2477373, 2559024, 2838329, 8798450, 8833915 and 15 more]; CLCNKA, CLIC2, HCN4; FXYD2 [PMID 2430951, 2477373, 2559024, 2838329, 8798450, 8918259 and 8 more]; SLC12A6 [PMID 8663127, 10187864, 10347194, 10600773, 12657561, 12739168 and 6 more].
SLC7A6 catalyses a step that precedes the step catalysed by ATP1A1, ATP1A2, ATP1A3, ATP1A4, ATP1B1, ATP1B2, ATP1B3 [PMID 2430951, 2477373, 2559024, 2838329, 8798450, 8833915 and 16 more]; FXYD2 [PMID 2430951, 2477373, 2559024, 2838329, 8798450, 8918259 and 9 more]; HCN4.
SLC7A7 catalyses a step that precedes the step catalysed by ATP1A1, ATP1A2, ATP1A3, ATP1A4, ATP1B1, ATP1B2, ATP1B3 [PMID 2430951, 2477373, 2559024, 2838329, 8798450, 8833915 and 15 more]; FXYD2 [PMID 2430951, 2477373, 2559024, 2838329, 8798450, 8918259 and 9 more]; HCN4.
Each of SNTA1, SNTB1, SNTB2 catalyses a step that precedes the step catalysed by ATP1A1, ATP1A2, ATP1A3, ATP1A4, ATP1B1, ATP1B2, ATP1B3, FXYD2, HCN4.
Each of ATP1A1, ATP1A2, ATP1A3, ATP1A4, ATP1B1, ATP1B2, ATP1B3 controls transport of the chemical sodium(1+) [PMID 2430951, 2477373, 2559024, 2838329, 8798450, 8918259 and 7 more]; potassium(1+) [PMID 2430951, 2477373, 2559024, 2838329, 8798450, 8833915 and 10 more].
CLCNKA controls transport of the chemical chloride [PMID 1315307, 1321750, 1379744, 1664410, 1849271, 2155780 and 47 more].
CLIC2 controls transport of the chemical chloride.
FXYD2 controls transport of the chemical potassium(1+), sodium(1+) [PMID 2430951, 2477373, 2559024, 2838329, 8798450, 8918259 and 7 more].
HCN4 controls transport of the chemical sodium(1+); potassium(1+) [PMID 9023774, 9230439, 9452476, 9831708, 10025409, 10219239 and 51 more].
Each of SCN5A, SCNN1A, SCNN1B, SCNN1D, SCNN1G controls transport of the chemical sodium(1+) [PMID 1309946, 1325650, 7720699, 8626462, 8987816, 9037075 and 38 more].
SLC12A1 controls transport of the chemical chloride, potassium(1+) [PMID 7629105, 8640224, 10617769, 12657561, 12739168]; sodium(1+) [PMID 7629105, 8640224].
SLC12A3 controls transport of the chemical chloride [PMID 8528245, 8670281, 8812482, 12739168]; sodium(1+) [PMID 8528245, 8812482].
SLC12A6 controls transport of the chemical chloride, potassium(1+) [PMID 8663127, 10187864, 10347194, 10600773, 12106695, 12368912 and 3 more].
SLC14A2 controls transport of the chemical urea [PMID 2490366, 7989337, 8063771, 8559252, 8647271, 8806637 and 14 more].
SLC1A1 controls transport of the chemical L-alpha-amino acid; sodium(1+) [PMID 7521911, 7791878, 7859077, 7914198, 9108121, 11242046 and 2 more].
SLC22A2 controls transport of the chemical organic cation.
SLC22A6 controls transport of the chemical organic anion.
SLC38A4 controls transport of the chemical L-alpha-amino acid, sodium(1+).
Each of SLC3A1, SLC7A9 controls transport of the chemical L-cysteine.
SLC3A2 controls transport of the chemical L-alpha-amino acid, amino acid; sodium(1+) [PMID 9878049, 10903140].
SLC4A1 controls transport of the chemical hydrogencarbonate [PMID 2594752, 3015590, 7506871, 7530501, 7683425, 7923606 and 11 more].
SLC6A20 controls transport of the chemical chloride [PMID 15632147, 18195088, 18400692, 19184091, 19657969]; proline; sodium(1+) [PMID 15632147].
Each of SLC7A5, SLC7A8 controls transport of the chemical amino acid.
Each of SLC7A6, SLC7A7 controls transport of the chemical L-alpha-amino acid; sodium(1+) [PMID 9878049, 10903140].
Each of SNTA1, SNTB1, SNTB2 controls transport of the chemical sodium(1+).
Found in complexes with one another: ATP1A1, ATP1A2, ATP1A3, ATP1A4, ATP1B1, ATP1B2, ATP1B3, FXYD2 [PMID 14681455, 18075585, 19542013, 21228272, 25772291, 35803952 and 1 more].
Found in complexes with one another: SLC3A2, SLC7A5 [PMID 9751058, 14681455, 30867591, 33758168].
Found in complexes with one another: SLC3A2, SLC7A6 [PMID 10903140, 11311135, 14681455, 23940088, 36830670].
Found in complexes with one another: SLC3A2, SLC7A7 [PMID 9878049, 11311135, 14681455, 23940088, 36830670].
Found in complexes with one another: SLC3A2, SLC7A8 [PMID 11507094, 14681455, 33758168, 36310334].
Found in complexes with one another: SCNN1A, SCNN1B, SCNN1D, SCNN1G [PMID 7499195, 12136275, 14681455, 15821171, 16423824, 21775436 and 1 more].
Found in complexes with one another: SLC3A1, SLC7A9 [PMID 14681455, 32494597, 32817565].